Mitochondrial long chain fatty acid beta-oxidation
Organism: Danio rerio. WikiPathways WP498.
Classified as: fatty acid beta degradation pathway

Mitochondrial beta-oxidation of dietary long chain fatty acids starting in the cytosol.

Steps of the pathway:
- Long Chain Fatty Acid -> Long chain Acyl-CoA
- Long chain Acyl-CoA -> Long chain acyl-carnitine
- Long chain acyl-carnitine -> Long chain Acyl-CoA
- -Enoyl-CoA -> 3-L-Hydroxyacyl-CoA
- 3-L-Hydroxyacyl-CoA -> 3-Ketoacyl-CoA
- Acyl-CoA (n-2) -> Acetyl-CoA
- unsaturated -> 2,4 Dienoyl-CoA

Also drawn, without a connecting line: ACSL1 (acsl1a); ACSL2; ACSL3 (acsl3b); acsl4 (acsl4a); CPT1A; SLC25A20; Long chain acyl-carnitine; zgc:101627 (cpt2); zgc:64067 (acadvl); acadl; acadm; zgc:92400 (acads); zgc:112155 (pecr); DCI (eci1); zgc:77526 (ehhadh); zgc:86777 (hadh); HADHA (hadhaa); zgc:77634 (scp2a)

Gene products (16): slc25a20, acadl, acads, ehhadh, cpt2, scp2a, acsl2, pecr, hadhaa, acsl3b, acadm, hadh, eci1, acsl4a, acsl1a, acadvl

Small molecules: 2,4 Dienoyl-CoA, Acyl-CoA (n-2), 3-Ketoacyl-CoA, 3-L-Hydroxyacyl-CoA, Long chain acyl-carnitine, Long chain Acyl-CoA, Long Chain Fatty Acid

Diagram labels: cytosol; mitochondrial matrix; Acyl-CoA dehydrogenases; saturated; trans-
Notes on components:
- HADHA (hadhaa): similiar to: ECHA_RAT